# KCTD12
Organism: Homo sapiens
Identifier: Q96CX2
Protein name: BTB/POZ domain-containing protein KCTD12

Regulation collected from pathway and interaction resources:
- ATM (Serine-protein kinase ATM) acts on KCTD12 [SPIKE; PMID 17525332]
- AURKA (Aurora kinase A) activates KCTD12 [PhosphoSite, RLIMS-P, SIGNOR, Sparser, iPTMnet; PMID 28869606]
- AR (Androgen receptor) regulates transcription of KCTD12 [HTRIdb; PMID 20610535]
- Phosphorylation at Ser200 by AURKA [PhosphoSite, Sparser; PMID 28869606]
- Phosphorylation at Ser243 by AURKA [PhosphoSite, RLIMS-P, SIGNOR, Sparser; PMID 28869606]

Intercellular roles and location: intracellular